One subsystem of iEC1372_W3110, a genome-scale metabolic model of Escherichia coli str. K-12 substr. W3110: 8 reactions.
The model file names no subsystems; reactions are grouped by the subsystem or pathway that their identifiers have in BiGG, VMH, KEGG or MetaCyc, so a group may be only a fragment of its pathway.

Boundary reactions, cytosol, leaves the system: P-Cresol; 5'-deoxyribose; Aminoacetaldehyde; S-Adenosyl-4-methylthio-2-oxobutanoate; (2R,4S)-2-methyl-2,3,3,4-tetrahydroxytetrahydrofuran; Oxamate; 4-Hydroxy-benzyl alcohol; 4-hydroxy-5-methyl-3(2H)-furanone.

Subsystem: Intracellular demand